MNXR189272: S-adenosyl-L-methionine:mRNA (guanine-7-N-)-methyltransferase

Reaction: G5-pppR-mRNAs (MNXM1102149) + S-adenosyl-L-methionine (MNXM1363767) = S-adenosyl-L-homocysteine (MNXM1102167) + m7G5-pppR-mRNAs (MNXM1104796)
Mass and charge balanced.
Compounds:
- G5-pppR-mRNAs (MNXM1102149; seedM:cpd27096), C15H19N5O20P4*2, charge -4, SMILES [*]OP(=O)([O-])O[C@H]1[C@@H](O)[C@H]([*])O[C@@H]1COP(=O)([O-])OP(=O)([O-])OP(=O)([O-])OC[C@H]1O[C@@H](N2C=NC3=C2N=C(N)NC3=O)[C@H](O)[C@@H]1O
- S-adenosyl-L-methionine (MNXM1363767; chebi:59789), C15H23N6O5S, charge 1, SMILES C[S+](CC[C@H]([NH3+])C(=O)[O-])C[C@H]1O[C@@H](N2C=NC3=C2N=CN=C3N)[C@H](O)[C@@H]1O
- S-adenosyl-L-homocysteine (MNXM1102167; chebi:57856), C14H20N6O5S, charge 0, SMILES NC1=NC=NC2=C1N=CN2[C@@H]1O[C@H](CSCC[C@H]([NH3+])C(=O)[O-])[C@@H](O)[C@H]1O
- m7G5-pppR-mRNAs (MNXM1104796; seedM:cpd28511), C16H22N5O20P4*2, charge -3, SMILES [*]OP(=O)([O-])O[C@H]1[C@@H](O)[C@H]([*])O[C@@H]1COP(=O)([O-])OP(=O)([O-])OP(=O)([O-])OC[C@H]1O[C@@H]([N+]2=CN(C)C3=C2N=C(N)NC3=O)[C@H](O)[C@@H]1O
EC numbers: 2.1.1.56 (mRNA (guanine-N(7))-methyltransferase)

The same reaction in each source database:
- ModelSEED rxn20212 (S-adenosyl-L-methionine:mRNA (guanine-7-N-)-methyltransferase; MRNA-GUANINE-N7--METHYLTRANSFERASE-RXN.c; S-adenosyl-L-methionine:mRNA (guanine-N7-)-methyltransferase; guanine-7-methyltransferase; mRNA (guanine-N7-)-methyltransferase; messenger RNA guanine 7-methyltransferase; messenger ribonucleate guanine 7-methyltransferase): S-Adenosyl-L-methionine + G5-pppR-mRNAs = S-Adenosyl-homocysteine + m7G5-pppR-mRNAs
